MNXR169049: phosphatidyl-myo-inositol alpha-mannosyltransferase

Reaction: GDP + H(+) + a 1,2-diacyl-sn-glycero-3-phospho-[alpha-D-mannopyranosyl-(1<->6)-D-myo-inositol] = GDP-alpha-D-mannose + a 1,2-diacyl-sn-glycero-3-phospho-(1D-myo-inositol)
Mass and charge balanced.
Compounds:
- GDP (MNXM1103285; chebi:58189), C10H12N5O11P2, charge -3, SMILES NC1=NC2=C(N=CN2[C@@H]2O[C@H](COP(=O)([O-])OP(=O)([O-])[O-])[C@@H](O)[C@H]2O)C(=O)N1
- H(+) (MNXM1; mnx:PROTON), H, charge 1, SMILES [H+]
- a 1,2-diacyl-sn-glycero-3-phospho-[alpha-D-mannopyranosyl-(1<->6)-D-myo-inositol] (MNXM728277; chebi:87673), C17H26O18P*2, charge -1, SMILES [*]C(=O)OC[C@H](COP(=O)([O-])O[C@H]1[C@H](O)[C@@H](O)[C@H](O)[C@@H](O)[C@H]1O[C@H]1O[C@H](CO)[C@@H](O)[C@H](O)[C@@H]1O)OC([*])=O
- GDP-alpha-D-mannose (MNXM1104188; chebi:57527), C16H23N5O16P2, charge -2, SMILES NC1=NC2=C(N=CN2[C@@H]2O[C@H](COP(=O)([O-])OP(=O)([O-])O[C@H]3O[C@H](CO)[C@@H](O)[C@H](O)[C@@H]3O)[C@@H](O)[C@H]2O)C(=O)N1
- a 1,2-diacyl-sn-glycero-3-phospho-(1D-myo-inositol) (MNXM1364165; chebi:57880), C11H16O13P*2, charge -1, SMILES [*]C(=O)OC[C@H](COP(=O)([O-])O[C@@H]1[C@H](O)[C@H](O)[C@@H](O)[C@H](O)[C@H]1O)OC([*])=O
EC numbers: 2.4.1.345 (phosphatidyl-myo-inositol alpha-mannosyltransferase)

The same reaction in each source database:
- Rhea 47368: a 1,2-diacyl-sn-glycero-3-phospho-(1D-myo-inositol) + GDP-alpha-D-mannose = a 1,2-diacyl-sn-glycero-3-phospho-[alpha-D-mannopyranosyl-(1<->6)-D-myo-inositol] + GDP + H(+)
